Organism: Mus musculus

Ligands in cell-cell communication lists:
Ptn (Pleiotrophin): listed by Baccin 2020, Cain 2020, LIANA mouse consensus, NicheNet v1, OmniPath ligrecextra, Skelly 2018; predicted; GrowthFactor; secreted ligand; curators' verdict: not expressed; PMID 16713569, 16169070
Cdh6 (Cadherin-6): listed by ConnectomeDB2025, NicheNet v1; predicted; PMID 29742438
Cdh1 (Cadherin-1): listed by NicheNet v1; predicted
[this receptor] (Cadherin-10): listed by ConnectomeDB2025; PMID 29742438
Cdh9 (Cadherin-9): listed by NicheNet v1; predicted

Receptor: Cdh10
Protein name: Cadherin-10